MNXR133664: (S)-2-hydroxy-acid oxidase

Reaction: Unknown (MNXM1104963) + H2O2 (MNXM732620) = O2 (MNXM735438) + L-tryptophan (MNXM741553)
Not balanced or not checked.
Compounds:
- Unknown (MNXM1104963; sabiorkM:7)
- H2O2 (MNXM732620; chebi:16240), H2O2, charge 0, SMILES [H]OO[H]
- O2 (MNXM735438; chebi:15379), O2, charge 0, SMILES O=O
- L-tryptophan (MNXM741553; chebi:57912), C11H12N2O2, charge 0, SMILES [NH3+][C@@H](CC1=CNC2=C1C=CC=C2)C(=O)[O-]
EC numbers: 1.1.3.15 ((S)-2-hydroxy-acid oxidase)

The same reaction in each source database:
- SABIO-RK 8060: L-Tryptophan + O2 = Unknown + H2O2
